Organism: Escherichia coli K-12 MG1655
Location: Periplasm (Potential)
General function: Involved in transporter activity
Specific function: May be part of an ABC transporter complex involved in uptake of osmoprotectant molecules

Metabolites
Adenosine triphosphate; ADP; Betaine; Choline; Hydrogen ion; Phosphate; Water

Gene Ontology
Function: binding; transporter activity
Process: establishment of localization; transport

References
PMID 9278503, PMID 15251200, PMID 16738553

Protein: Putative osmoprotectant uptake system substrate-binding protein osmF (osmF, b2131, UniProt P33362)